Organism: Homo sapiens
Source: UniProt keyword, keyword

Members (187):
ALKBH8, AMD1, ANTKMT, ARMT1, AS3MT, ASH1L, ASMT, ASMTL, ATPSCKMT, BCDIN3D, BUD23, CAMKMT, CARM1, CARNMT1, CDK5RAP1, CDKAL1, CMTR1, CMTR2, COMT, COMTD1, COQ3, COQ5, CSKMT, DIMT1, DNMT1, DNMT3A, DNMT3B, DOT1L, DPH1, DPH5, DTWD1, DTWD2, EEF1AKMT2, EEF1AKMT3, EEF1AKMT4, EEF2KMT, EHMT1, EHMT2, ELP3, EMG1, EZH1, EZH2, FAM86B1, FAM86B2, FAM86C1P, FAM86C2P, FBL, FBLL1, FTSJ1, FTSJ3
GAMT, GNMT, HEMK1, HEMK2, HENMT1, HNMT, ICMT, INMT, KMT2A, KMT2B, KMT2C, KMT2D, KMT5A, KMT5B, KMT5C, LCMT1, LCMT2, LIAS, MEPCE, METTL1, METTL15, METTL15P1, METTL16, METTL17, METTL18, METTL21A, METTL21C, METTL21EP, METTL22, METTL23, METTL2A, METTL2B, METTL3, METTL4, METTL5, METTL6, METTL8, MOCS1, MRM1, MRM2, MRM3, MTR, MTRR, NNMT, NOP2, NSD1, NSD2, NSD3, NSUN2, NSUN3
NSUN4, NSUN5, NSUN5P1, NSUN5P2, NSUN6, NSUN7, NTMT1, NTMT2, PCMT1, PEMT, PNMT, PRDM1, PRDM11, PRDM13, PRDM14, PRDM15, PRDM2, PRDM4, PRDM5, PRDM6, PRDM7, PRDM8, PRDM9, PRMT1, PRMT2, PRMT3, PRMT5, PRMT6, PRMT7, PRMT8, PRMT9, RNMT, RRP8, RSAD1, RSAD2, SAMTOR, SETD1A, SETD1B, SETD2, SETD3, SETD4, SETD6, SETD7, SETD9, SETDB1, SETDB2, SETMAR, SLC25A26, SMYD1, SMYD2
SMYD3, SMYD4, SMYD5, SPOUT1, SUV39H1, SUV39H2, TARBP1, TFB1M, TFB2M, TGS1, THUMPD3, TMT1B, TOMT, TPMT, TRDMT1, TRMO, TRMT1, TRMT10A, TRMT10B, TRMT10C, TRMT11, TRMT12, TRMT13, TRMT1L, TRMT2A, TRMT2B, TRMT44, TRMT5, TRMT61A, TRMT61B, TRMT9B, TSR3, TYW1, TYW1B, TYW3, VCPKMT, ZCCHC4

Category: S-adenosyl-L-methionine